Selective Serotonin Reuptake Inhibitors
organism not stated, Comparative Toxicogenomics Database, MeSH D017367

Selective Serotonin Reuptake Inhibitors results in decreased activity of protein:
- HTR1A (PMID 22265196)
